Organism: Homo sapiens
Source: DisGeNet, disease

Members (8):
- ALOX5, HMGB1, IL10, LBP, MMP9, SST, TNF, XDH

Category: Multiple Organ Failure